Pyridostigmine Bromide
Cavia porcellus, Comparative Toxicogenomics Database, MeSH D011729

Pyridostigmine Bromide results in decreased activity of protein:
- ACHE (PMID 21414391)

Interactions in context:
- Pyridostigmine Bromide inhibits the reaction [Soman results in decreased activity of ACHE protein] (PMID 21414391)
